Hydroxynaphthalene reductase arp2 (gene ARP2, UniProt E9QUT3, HMDBP13693); also called Conidial pigment biosynthesis oxidase arp2

Organism: Aspergillus fumigatus Af293
EC: 1.1.-.-
Specific function: Hydroxynaphthalene reductase; part of the gene cluster that mediates the biosynthesis of dihydroxynaphthalene (DHN)-melanin, a bluish-green pigment and a structural component of the conidial wall (PubMed:10515939, PubMed:19156203). The first step of the pathway is the production of the heptaketide naphtopyrone YWA1 by the polyketide synthase alb1 though condensation of acetyl-CoA with malonyl-CoA (PubMed:10515939). The naphtopyrone YWA1 is then converted to the pentaketide 1,3,6,8-tetrahydroxynaphthalene (1,3,6,8-THN) by the heptaketide hydrolyase ayg1 though chain-length shortening (PubMed:10515939). 1,3,6,8-THN is substrate of the hydroxynaphthalene reductase arp2 to yield scytalone (PubMed:10515939). The scytalone dehydratase arp1 then reduces scytalone to 1,3,8-THN (PubMed:10515939). 1,3,8-THN is also substrate of the hydroxynaphthalene reductase arp2 to yield vermelone (PubMed:10515939). Vermelone is further converted by the multicopper oxidase abr1 to 1,8-DHN (PubMed:10515939). Finally the laccase abr2 transforms 1,8-DHN to DHN-melanin (PubMed:10515939). DHN-melanin biosynthesis appears to be initiated in endosomes where early enzymes (abl1, ayg1, arp1 and arp2) localize, with exocytosis leading to melanin deposition on the cell surface where late enzymes (abr1 and abr2) localize (PubMed:26972005). DHN-melanin is an important structural component of the outer cell wall and is required for the presence of conidial surface hydrophobins (PubMed:19703288). DHN-melanin plays also a crucial role in fungal virulence, including a protective role against the host's immune defenses (PubMed:19156203, PubMed:20145078, PubMed:21747802, PubMed:21573171, PubMed:24818666). DHN-melanin protects also conidia against amoeba predation (PubMed:25684622).

Associated metabolites:
Laccase

Pathways:
Biosynthesis of cofactors (map01240); Biosynthesis of secondary metabolites (map01110); Biotin metabolism (map00780); fatty acid biosynthesis (map00061); Fatty acid metabolism (map01212); melanin biosynthesis

Gene Ontology:
Biological process: melanin biosynthetic process; pigment biosynthetic process
Cellular component: endosome
Molecular function: tetrahydroxynaphthalene reductase activity

References:
PMID 16372009, PMID 10515939, PMID 19703288, PMID 19156203, PMID 20145078, PMID 21747802, PMID 21573171, PMID 24818666, PMID 25684622, PMID 26972005